# Squamous carcinoma cells
Organism: Homo sapiens
Source: Exocarta, tissue

Members (874):
AARS1, ABCC1, ABCE1, ABCF1, ABCF3, ABHD11, ABI1, ACACA, ACACB, ACADM, ACAT1, ACAT2, ACLY, ACO1, ACOT7, ACSL3, ACTA1, ACTBL2, ACTG1, ACTN1, ACTN2, ACTN3, ACTN4, ACTR1A, ACTR2, ADAM15, ADD1, ADGRG4, ADK, ADPRS, ADSS2, AGL, AHCY, AHCYL2, AHNAK, AHSA1, AIFM2, AIMP1, AK1, AK2, AK4, AKR1A1, AKR1B1, AKR1E2, AKR7A2, ALDH18A1, ALDH1A3, ALPG, ALPP, ANP32E
ANXA1, ANXA2, ANXA3, ANXA4, ANXA5, AP1M1, AP1M2, AP2A1, AP2A2, AP2B1, API5, APMAP, APRT, ARAP3, ARF1, ARF4, ARHGAP33, ARHGDIA, ARHGDIB, ARID5B, ARL1, ARL3, ARPC1B, ARPC2, ARPC4, ATAD3A, ATAD3B, ATAD3C, ATP10A, ATP12A, ATP2A2, ATP2A3, ATP4A, ATP5F1A, ATP5F1B, ATP5F1C, ATP5F1D, ATP5MG, ATP5PD, ATP5PO, ATP6V1A, ATP6V1E1, B2M, B4GALT1, B4GALT4, B4GALT5, BAIAP2, BASP1, BCCIP, BLMH
BLVRA, BMP15, BPNT1, BPNT2, BROX, BTF3, BUB3, C8orf33, CAB39L, CALM1, CALM2, CALM3, CAP1, CAPG, CAPN1, CAPN2, CAPNS1, CAPRIN1, CAPZA2, CAPZB, CAV1, CBR1, CBX3, CCT2, CCT6A, CCT6B, CCT8, CD109, CD59, CD68, CD81, CD9, CDC42, CDCP1, CDK1, CDK12, CDK14, CDK18, CDK2, CFL1, CHMP4B, CHMP6, CHP1, CHST14, CIAO1, CKAP4, CKB, CKMT1A, CLDN3, CLIC1
CLINT1, CLPX, CLSTN1, CLTA, CLTC, CLTCL1, CLU, CMPK1, COASY, COL4A2, COPA, COPB1, COPB2, COPE, COPS3, COPS4, COPS8, COPZ1, COQ6, COTL1, CPNE3, CPOX, CPSF6, CPSF7, CRIP2, CS, CSDE1, CSE1L, CSNK2A2, CSNK2B, CSTB, CTNNA1, CTNNA2, CTNND1, CTSD, CTSZ, CUTA, CYC1, CYRIB, DAD1, DAG1, DCAF7, DDT, DDX18, DDX39B, DDX6, DDX60, DEK, DERA, DERL1
DHCR24, DHX9, DIP2B, DIRAS2, DLST, DNAAF5, DNAJA1, DNAJA2, DNAJB1, DNAJC13, DNAJC3, DNM2, DPP3, DPY30, DSP, DSTN, DTYMK, DYNLL1, ECH1, ECHS1, ECPAS, EEF1D, EEF1E1, EFHD2, EHD3, EHD4, EHHADH, EIF1AY, EIF2A, EIF2B2, EIF2S1, EIF3C, EIF3I, EIF3J, EIF3K, EIF3M, EIF4A2, EIF4A3, EIF5A, EIF6, ELOB, ENO2, ENO3, EPB41L1, EPCAM, EPHB2, EPRS1, ERBB2, ERG28, ERLIN1
ERO1A, ERP29, ERP44, ESD, ESRP1, ESYT1, ETF1, ETFA, ETHE1, EXOSC3, EXOSC6, FAM3C, FARSA, FASN, FBLN1, FDFT1, FEN1, FGFBP1, FGFR3, FGR, FLNA, FLNB, FLNC, FLOT1, FLOT2, FN1, FREM2, FUS, FXR1, G3BP1, G3BP2, G6PD, GALNT7, GAPDH, GAPDHS, GART, GCLM, GEMIN5, GET3, GFAP, GFM1, GFPT1, GFUS, GGCT, GIPC1, GLO1, GLRX3, GMDS, GNA11, GNA13
GNAI1, GNB2, GOLGA7, GOLPH3, GOT1, GPC1, GPI, GRHPR, GRWD1, GSK3B, GSPT1, GSR, GSTK1, GYS1, GYS2, H1-1, H1-2, H1-3, H1-5, H2AC4, H2AC7, H2AX, H2AZ2, H2BC13, H2BC21, H3C11, H3C15, H4C4, HACD3, HADHB, HAS1, HAT1, HBG1, HCK, HDHD5, HEXB, HID1, HIVEP1, HK1, HLA-C, HM13, HMGA1, HMGB1, HMGCS1, HNRNPA0, HNRNPA1, HNRNPA2B1, HNRNPA3, HNRNPD, HNRNPDL
HNRNPF, HNRNPH1, HNRNPH3, HNRNPK, HNRNPR, HOXB3, HPDL, HRAS, HSD17B4, HSDL2, HSPA2, HSPA5, HSPB1, HSPE1, HSPH1, IDH3A, IFI16, IGF2BP3, IGSF8, ILF2, ILF3, IMMT, IMPA1, IMPDH2, IPO11, IPO5, IPO9, ISG15, ITGA2, ITGA3, ITGA6, ITGB4, ITGB5, KARS1, KHSRP, KIF23, KPNA2, KPNA4, KPNB1, KRAS, KRT1, KRT10, KRT12, KRT14, KRT15, KRT16, KRT19, KRT2, KRT28, KRT3
KRT5, KRT71, KRT72, KRT73, KRT74, KRT76, KRT77, KRT79, KRT80, KRT9, KTN1, LAMB1, LAMB3, LAMC1, LAMP2, LANCL1, LANCL2, LAP3, LASP1, LBR, LDHA, LDHAL6B, LDHB, LGALS1, LGALS3BP, LMAN2, LMNA, LMNB1, LNPEP, LONP1, LOXL2, LRRC1, LRRC59, LSM12, LSM2, LSR, LYN, MACROH2A1, MAL2, MAPK1, MAPK14, MAPK3, MARK2, MAT2B, MATR3, MBD3L5, MCCC1, MCM4, MCTS1, MDH2
MELTF, METAP2, MEX3B, MFGE8, MGST3, MIF, MLST8, MMS19, MOGS, MRPS17, MRPS22, MSH2, MSH6, MSMO1, MTA2, MTHFD1, MUC4, MVD, MYADM, MYG1, MYH14, MYL12B, MYL6, MYLK, MYLK2, MYLK3, MYO18A, MYO1B, MYO1C, MYO3B, MYOF, NAA10, NAA15, NAA50, NACA, NACA2, NANS, NAP1L1, NAPA, NARS1, NCBP1, NCEH1, NDRG3, NEK10, NGLY1, NIBAN1, NKRF, NMT1, NOLC1, NOP2
NOP56, NPLOC4, NPM1, NPTN, NRAS, NSDHL, NUDC, NUDCD1, NUDT5, NUP210, NXN, OAT, OCIAD2, OLA1, OSTC, P4HA1, PABPC1, PABPC4, PACSIN2, PACSIN3, PAFAH1B1, PAFAH1B2, PAFAH1B3, PAICS, PAMR1, PARK7, PCBP1, PCBP2, PCID2, PCSK9, PDCD10, PDCD6, PDCD6IP, PDIA4, PDIA6, PDLIM1, PDXK, PEBP1, PEF1, PES1, PFDN2, PFDN5, PFKL, PFKP, PFN1, PFN2, PGAM5, PGK1, PGLS, PHB1
PHLDA1, PHLDA2, PICALM, PIR, PITPNB, PKLR, PKM, PLCE1, PLEC, PLIN3, PLOD3, PLP1, PLP2, PLS1, PLS3, PLSCR1, PLTP, POTEE, PPA1, PPFIA1, PPIB, PPME1, PPP1CA, PPP1CC, PPP1R7, PPP2CA, PPP2R1A, PPP2R1B, PPP2R2A, PPP2R2C, PPP3CA, PPP4C, PPP6C, PRDX1, PRDX2, PRDX4, PRDX5, PRPF19, PRPF38B, PRPS2, PRSS22, PSAP, PSAT1, PSMA1, PSMA3, PSMA4, PSMA6, PSMA7, PSMB2, PSMB3
PSMB6, PSMB8, PSMC3, PSMC4, PSMC5, PSMD10, PSMD12, PSMD13, PSMD5, PSMD6, PTBP1, PTGES3, PTPA, PTPN1, PTPN18, PTRH2, PUF60, PURB, PUS1, RAB13, RAB14, RAB18, RAB1A, RAB1B, RAB21, RAB2A, RAB2B, RAB34, RAB35, RAB39A, RAB43, RAB5A, RAB5C, RAB7A, RAB8A, RAB8B, RAC1, RAC2, RACGAP1, RAD23B, RAF1, RALA, RALY, RALYL, RANGAP1, RAP1A, RAP1B, RAP2B, RBBP7, RCC1
RCC2, RCN1, RFC4, RHOB, RHOC, RHOG, RMDN2, RNF213, RNH1, RNPEP, RP2, RPA1, RPL10, RPL10A, RPL11, RPL12, RPL13, RPL15, RPL17, RPL19, RPL21, RPL23A, RPL24, RPL3, RPL30, RPL35, RPL37A, RPL38, RPL7, RPL7A, RPL8, RPL9P8, RPLP2, RPRD1B, RPS10, RPS11, RPS13, RPS14, RPS16, RPS17, RPS18, RPS20, RPS23, RPS24, RPS25, RPS27A, RPS29, RPS4Y2, RPS6KA3, RPS6KA6
RPS7, RPS8, RRAS, RRP1B, RSU1, RTCB, RTN4, RUVBL2, S100A10, S100A14, S100A16, S100A8, SACS, SAE1, SAR1A, SAR1B, SCRIB, SCRN1, SDC1, SDCBP, SDK2, SEC22B, SEC24C, SERPINB1, SERPINB5, SERPINH1, SF3A3, SF3B4, SFN, SFPQ, SFXN1, SGTA, SKIC8, SLC16A1, SLC16A3, SLC25A1, SLC25A4, SLC25A6, SLC29A1, SLC2A1, SLC38A5, SLC39A14, SLC3A2, SLC44A2, SLC6A6, SMC4, SNAP23, SNRPD3, SNU13, SOD1
SORBS3, SPATA7, SPTBN2, SPTBN4, SQSTM1, SRC, SRI, SRM, SRP14, SRP9, SRPRB, SRSF3, SRSF6, SRSF7, SSR1, SSR3, SSR4, ST13, STAT1, STAT3, STIP1, STOML2, STUB1, STX4, STXBP3, SULT1A1, SUPT20H, SYNCRIP, SYPL1, TAGLN2, TARDBP, TARS1, TBC1D2, TBCA, TBCB, TCEA1, TCP1, TDP2, TFRC, TGFBI, THBS2, THOC6, TIMP1, TINAGL1, TLN1, TLN2, TM9SF2, TMCO1, TMED2, TMED4
TMEM165, TMEM33, TMEM40, TMEM43, TMX1, TNC, TNFAIP8, TNPO1, TOMM40, TOMM70, TPD52L2, TPI1, TPM1, TPM3, TRA2A, TRIM23, TRIM25, TRIP13, TSBP1, TSPAN15, TTBK2, TTLL12, TUBA1A, TUBA1C, TUBA4A, TUBA8, TUBAL3, TUBB3, TUBB6, TUBB8, TUBG1, TUFM, TWF2, TXN, TXNDC17, TXNRD1, UBA1, UBA5, UBE2L3, UBE2M, UBQLN2, UBR4, UCHL3, UFD1, UGDH, UGP2, UPP1, UQCRC2, USO1, USP5
USP9X, UTRN, VANGL1, VARS1, VASP, VAT1, VCL, VDAC1, VDAC2, VDAC3, VPS26A, VPS29, VTA1, VTN, WARS1, XPNPEP3, XPR1, XRCC6, YARS1, YES1, YKT6, YWHAE, YWHAQ, YWHAZ